# spore coat polysaccharide biosynthesis protein SpsF
KEGG ortholog K07257
Symbol: spsF

## Functional classification
KEGG Orthology (KO) > Not Included in Pathway or Brite > Unclassified: signaling and cellular processes > Cell growth

## Genes in model organisms
Bacillus subtilis subsp. subtilis 168: spsF

## Cross-references
COG: COG1861
